Gba1 (MGI:MGI:95665)
Organism: Mus musculus
Type: Gene Ontology causal activity model

Annotated activities:
- Gba1 has hydrolase activity [direct assay: PMID 19710420]
Other statements:
- Gba1 (located in extracellular region) [direct assay: PMID 19710420]